Curated chemical-gene interactions, Comparative Toxicogenomics Database
Organism: Xenopus laevis

The compound results in decreased expression of mRNA:
- ESR-5.L, GDF3, HES5.3.L, HES5.6.L, HOXA11, HOXA9, HOXC10, MSGN1.L, NOT.L, PNP, T2 (PMID 24821986)

Compound: 4-(2-(5,6,7,8-tetrahydro-5,5,8,8-tetramethyl-2-naphthalenyl)-1-propenyl)benzoic acid (MeSH C038864)
